MNXR113137: 4,4'-diaponeurosporene,AH2:oxygen 4-oxidoreductase

Reaction: 2 Reduced acceptor (MNXM1102419) + all-trans-4,4'-diaponeurosporene (MNXM729587) + 2 O2 (MNXM735438) = 4,4'-diaponeurosporenal (MNXM6856) + 2 Acceptor (MNXM8975) + 3 H2O (WATER)
Not balanced or not checked.
EC numbers: 1.14.99.44 (diapolycopene oxygenase)

The same reaction in each source database:
- KEGG R09727 (4,4'-diaponeurosporene,AH2:oxygen 4-oxidoreductase): 4,4'-Diaponeurosporene + 2 Reduced acceptor + 2 Oxygen <=> 4,4'-Diaponeurosporen-4-al + 2 Acceptor + 3 H2O
